EC 3.7.1.8, 2,6-dioxo-6-phenylhexa-3-enoate hydrolase (SABIO-RK enzyme)
Other names: 2,6-dioxo-6-phenylhexa-3-enoate benzoylhydrolase; HOHPDA hydrolase
Class: Hydrolases > Acting on carbon-carbon bonds > In ketonic substances

Reactions measured:
- H2O + 2-Hydroxy-6-oxo-6-phenylhexa-2,4-dienoate <-> Benzoate + 2-Hydroxy-2,4-pentadienoate
- H2O + 2-Hydroxy-6-oxo-6-(4'-chlorophenyl)-hexa-2,4-dienoate <-> 2-Hydroxy-2,4-pentadienoate + 4-Chlorobenzoate
- H2O + 2-Hydroxy-6-oxo-6-(2-hydroxyphenyl)-hexa-2,4-dienoate <-> 2-Hydroxy-2,4-pentadienoate + Salicylate
- H2O + 2-Hydroxy-6-oxo-6-(2-hydroxyphenoxy)-hexa-2,4-dienoate <-> 2-Hydroxymuconate + Catechol
- H2O + 3,10-diFluoric-2-hydroxy-6-oxo-6-phenylhexa-2,4-dienoate <-> Benzoate + 3,10-diFluoric-2-hydroxy-2,4-pentadienoate
- H2O + 3-Methyl-2-hydroxy-6-oxo-6-phenylhexa-2,4-dienoate <-> Benzoate + 3-Methyl-2-hydroxy-2,4-pentadienoate
- H2O + 2-Hydroxy-6-oxohexa-2,4-dienoate <-> Formate + 2-Hydroxy-2,4-pentadienoate
- H2O + 2-Hydroxy-6-oxo-6-methyl-2,4-dienoate <-> Acetate + 2-Hydroxy-2,4-pentadienoate
- H2O + 2-Hydroxy-6-oxo-6-ethyl-2,4-dienoate <-> Propanoate + 2-Hydroxy-2,4-pentadienoate
- H2O + 2-Hydroxy-6-oxo-6-isopropyl-2,4-dienoate <-> 2-Hydroxy-2,4-pentadienoate + Isobutanoate
- H2O + 2-Hydroxy-6-oxo-6-tert-butyl-2,4-dienoate <-> 2-Hydroxy-2,4-pentadienoate + 2-Dimethyl propanoic acid
- H2O + 2-Hydroxy-5-methyl-6-oxo-2,4-dienoate <-> Formate + 2-Hydroxy-2,4-hexadienoate
- H2O + 2-Hydroxy-3-chloro-6-oxo-6-phenylhexa-2,4-dienoate <-> Benzoate + 2-Hydroxy-3-chloropenta-2,4-dienoate
- H2O + 2-Hydroxy-5-chloro-6-oxo-6-phenylhexa-2,4-dienoate <-> Benzoate + 2-Hydroxy-5-chloro-2,4-pentadienoate
- H2O + 2-Hydroxy-6-oxo-6-(2'-chlorophenyl)-hexa-2,4-dienoate <-> 2-Hydroxy-2,4-pentadienoate + 2-Chlorobenzoate
- H2O + 2-Hydroxy-6-oxo-6-(3'-chlorophenyl)-hexa-2,4-dienoate <-> 2-Hydroxy-2,4-pentadienoate + 3-Chlorobenzoate